Mir3473b (MGI:MGI:4950388)
Organism: Mus musculus
Type: Gene Ontology causal activity model

Other statements:
- Mir3473b (part of RISC complex) [direct assay: PMID 23185045]